EC 1.11.1.21, catalase-peroxidase (SABIO-RK enzyme)
Other names: donor:hydrogen-peroxide oxidoreductase; katG (gene name)
Class: Oxidoreductases > Acting on a peroxide as acceptor (peroxidases) > Peroxidase

Reactions measured:
- 2 H2O2 <-> 2 H2O + O2
- t-Butylhydroperoxide + o-Dianisidine <-> H2O + t-Butanol + Oxidized o-dianisidine
- H2O2 + o-Dianisidine <-> 2 H2O + Oxidized o-dianisidine
- 1,2,3-Trihydroxybenzene + t-Butylhydroperoxide <-> H2O + t-Butanol + 3-Hydroxy-1,2-benzoquinone
- 2,2'-Azino-bis(3-ethylbenzthiazoline-6-sulfonic acid) + t-Butylhydroperoxide <-> H2O + t-Butanol + Oxidized 2,2'-azino-bis(3-ethylbenzthiazoline-6-sulfonic acid)
- H+ + NADPH + t-Butylhydroperoxide <-> H2O + NADP+ + t-Butanol
- NADH + H+ + t-Butylhydroperoxide <-> NAD+ + H2O + t-Butanol